PHKG1 (phosphorylase kinase, gamma 1 (muscle))
Signalling relations curated in SPIKE. Organism: Homo sapiens.

- Member of: PHKG (family)